AMP biosynthesis via de novo pathway in Pseudomonas aeruginosa (strain LESB58)

Class: Purine metabolism

Sub-pathway: AMP from IMP
Step 1 of 2: Adenylosuccinate synthetase, gene purA (PLES_53241), UniProt B7V201, EC 6.3.4.4
  IMP + L-aspartate + GTP = N(6)-(1,2-dicarboxyethyl)-AMP + GDP + phosphate + 2 H(+) [RHEA:15753]
  Cofactors: Mg(2+)
  Location: Cytoplasm
  Evidence for the pathway: by sequence model
